4-bromophenacyl bromide
organism not stated, Comparative Toxicogenomics Database, MeSH C006821

Effects on cell and tissue processes:
- 4-bromophenacyl bromide results in decreased phospholipase A2 activity (PMID 18381687)
